Organism: Arabidopsis thaliana
Source: AraCyc 15.0

Reactions in order:
1. a [glycerolipid]-linoleate + 2 reduced ferredoxin [iron-sulfur] cluster + oxygen + 2 H+ => a [glycerolipid]-α-linolenate + 2 oxidized ferredoxin [iron-sulfur] cluster + 2 H2O (EC 1.14.19.35)
   enzyme: linolenate Δ15 desaturase, encoded by fad3 (AT2G29980.1); evidence: computational
   enzyme: linolenate Δ15 desaturase, encoded by fad7 (AT3G11170.1), fad8 (AT5G05580.1); located in chloroplast; evidence: experimental, PMID 12232435
   enzyme: linolenate Δ15 desaturase, encoded by fad3 (AT2G29980.1); located in endoplasmic reticulum; evidence: experimental, PMID 8029334
2. a [glycerolipid]-linoleate + 2 ferrocytochrome b5 + oxygen + 2 H+ => a [glycerolipid]-α-linolenate + 2 ferricytochrome b5 + 2 H2O (EC 1.14.19.25)
   no enzyme is linked to this step in the database

Genes (4): FAD3, FAD7, FAD8, FdC1

Pathway name: α-linolenate biosynthesis I (plants and red algae)

Identifier: PWY-5997
Pathway class: α-Linolenate Biosynthesis
Linked pathways: a [glycerolipid]-α-linolenate -> traumatin and (Z)-3-hexen-1-yl acetate biosynthesis; a [glycerolipid]-linoleate -> linoleate biosynthesis I (plants)
Evidence: experimental
References: PMID 16718484, 11814526

Summary:
General Background

α-linolenate (often refferred to as simply linolenate) is a polyunsaturated fatty acid (18:3) that is an important constituent of plant membranes. It is also known as an ω-3 fatty acid, referring to the position of the first double bond from the methyl end of the fatty acid. Seed oils are the richest sources of α-linolenate, especially those of rapeseed (canola), soybeans, walnuts, flaxseed (Linseed), perilla, chia and hemp. It is also common in the lipids that are found in thylakoid membranes in the green leaves of broadleaf plants, and in cyanobacteria and alga [PMID 4621688, 414660]. α-linolenate is an essential fatty acid for animals, and is considered an essential dietary requirement for all mammals.

About This Pathway

In all plant tissues, the major glycerolipids are first synthesized using only palmityl (16:0) and oleoyl (18:1) acyl groups, the products of the plastidic saturated fatty acid synthesis (see palmitate biosynthesis II (bacteria and plants), stearate biosynthesis II (bacteria and plants) and oleate biosynthesis I (plants)). Subsequent desaturation of the fatty acids to the highly unsaturated forms typical of the membranes of plant cells is carried while they are already attached to lipids.

Most of the oleoyl-[acp] is released from the [acp]-moiety and exported from the plastid to the endoplasmic reticulum (ER), and is converted to oleoyl-CoA in the process by the plastidic acyl-CoA synthetase. The oleoyl-CoA is incorporated into lipids, forming a 1,2-diacyl-sn-glycerol-3-phosphate, a diacylglycerol, and a phosphatidylcholine. Further desaturation of the oleoyl groups to linoleoyl groups in the ER occurrs while incorporated into lipids. The first step, which produces a lipid linoleoyl group, is catalyzed by the fatty acyl Δ15 desaturase (endoplasmic reticulum), encoded by the FAD2 gene. The second step, which produces a lipid α-linolenoyl group, is catalyzed by the FAD3-encoded fatty acyl Δ15 desaturase (endoplasmic reticulum).

A smaller portion of the oleoyl-[acp] molecules can be incorporated into a 1,2-diacyl-sn-glycerol-3-phosphate and a diacylglycerol within the chloroplast. In this case, the desaturation to a lipid linoleoyl group occurs by a plastidic desaturase, which is encoded by the FAD6 gene, and further desaturation into a lipid α-linolenoyl group is catalyzed by two plastidic desaturases, encoded by the FAD7 and FAD8 genes [PMID 12232435, 11814526].
